GJC2 (Homo sapiens): relations recorded in Comparative Toxicogenomics Database

GJC2 is affected by acrylamide [PMID 32763439]; aristolochic acid A [PMID 33212167]; atrazine [PMID 22378314]; benzo[a]pyrene [PMID 21839799, 26238291, 27901495]; copper(II) sulfate [PMID 19549813]; dicrotophos [PMID 28302478]; ethylparaben [PMID 37690743]; urethane [PMID 28818685]; valproic acid [PMID 29154799].